scopoletin 8-hydroxylase
Rhea reaction RHEA:57848

Enzyme classification: EC 1.14.11.60, scopoletin 8-hydroxylase
Equation: scopoletin + 2-oxoglutarate + O2 = fraxetin + succinate + CO2
Participants:
- scopoletin: CHEBI:17488; formula C10H8O4, charge 0; SMILES COc1cc2ccc(=O)oc2cc1O
- 2-oxoglutarate [2-oxoglutarate(2−)]: CHEBI:16810; formula C5H4O5, charge -2; SMILES O=C([O-])CCC(=O)C(=O)[O-]
- O2 [dioxygen]: CHEBI:15379; formula O2, charge 0; SMILES O=O
- fraxetin: CHEBI:5169; formula C10H8O5, charge 0; SMILES COc1cc2ccc(=O)oc2c(O)c1O
- succinate [succinate(2−)]: CHEBI:30031; formula C4H4O4, charge -2; SMILES O=C([O-])CCC(=O)[O-]
- CO2 [carbon dioxide]: CHEBI:16526; formula CO2, charge 0; SMILES O=C=O
Reaction SMILES (left to right): COC1=C(O)/C=C2/OC(=O)C=C/C2=C\1.O=C([O-])CCC(=O)C(=O)[O-].O=O>>COC1=CC2=C(OC(=O)C=C2)C(O)=C1O.O=C([O-])CCC(=O)[O-].O=C=O
Status: approved, chemically balanced.
Gene Ontology function: GO:0106145 scopoletin 8-hydroxylase activity
Cross-references: MetaCyc RXN-20027

Enzymes curated in Swiss-Prot (1 proteins, 1 organisms):
- Arabidopsis thaliana (Mouse-ear cress): S8H, Scopoletin 8-hydroxylase (Q9LE86; physiological direction left-to-right; experimental; PMID:29581584)

Literature: PMID:29581584, PMID:29361149
